A lipid-related gene of Arabidopsis thaliana (LIPID MAPS Proteome Database).

GO function: diacylglycerol O-acyltransferase activity (IEA)
GO process: glycerolipid biosynthetic process (IEA); petal morphogenesis (IMP)
GO component: plasma membrane (IDA)
Domains: O-acyltransferase, WSD1, C-terminal; O-acyltransferase, WSD1, N-terminal

The entry described above is AT5G53390, bifunctional wax ester synthase/diacylglycerol acyltransferase (Arabidopsis thaliana).